Mycotoxin biosynthesis in Glarea lozoyensis (strain ATCC 20868 / MF5171)

Class: Mycotoxin biosynthesis

Member: Nonribosomal peptide synthetase gloA, gene gloA, UniProt S3DQP3, EC 6.3.2.-
  Function: Nonribosomal peptide synthetase; part of the gene cluster that mediates the biosynthesis of pneumocandins, lipohexapeptides of the echinocandin family that prevent fungal cell wall formation by non-competitive inhibition of beta-1,3-glucan synthase (PubMed:23688303, PubMed:25527531). Within the pathway, gloA accepts the incoming 10,12-dimethylmyristoyl side chain intermediate, and catalyzes the formation of the cyclic hexapeptide by adding sequentially L-ornithine, 4R-hydroxyl-L-proline, 3S-hydroxyl-L-homotyrosine, 3R-hydroxyl-L-glutamine and 3S-hydroxyl-L-proline (for pneumocandin B0), or 3S-hydroxyl-4S-methyl-L-proline (for pneumocandin A0). The last C domain of gloA/GLNRPS4 is proposed to be responsible for cyclization by condensation to form the peptide bond between L-ornithine and 3S-hydroxyl-4S-methyl-L-proline (for pneumocandin A0) or 3S-hydroxyl-L-proline (for pneumocandin B0) (PubMed:23688303, PubMed:25527531). The pneumocandins biosynthesis begins with the formation of the 10,12-dimethylmyristoyl side chain by the reducing polyketide synthase gloL/GLPKS4. The thioesterase gloN/GLHYD exclusively interacts with gloL/GLPKS4 to maintain turnover of the polyketide side chain. The 10R,12S-dimethylmyristic acid is then transferred to the first thiolation domain of the nonribosomal peptide synthetase gloA/GLNRPS4 by the acyl-AMP ligase gloD/GLligase, followed by its acylation to L-ornithine to trigger elongation of the cyclic hexapeptide. L-ornithine, 4R-hydroxyl-L-proline (generated from L-proline by the dioxygenase gloF/GLOXY2), 3S-hydroxyl-L-homotyrosine (generated by gloG/GLHtyB, gloH/GLHtyA, gloI/GLHtyC, gloJ/GLHtyD and hydroxylated at C-3 by the dioxygenase gloM/GLOXY1), 3R-hydroxyl-L-glutamine (generated from L-glutamine probably by the dioxygenase gloE/GLOXY3) and 3S-hydroxyl-L-proline (generated from L-proline by the dioxygenase gloF/GLOXY2 to yield pneumocandin B0), or 3S-hydroxyl-4S-methyl-L-proline (generated from L-leucine by the dioxygenase gloC/GLOXY4 to yield pneumocandin A0) are sequentially added to the growing chain. Finally, the subsequent C-4 hydroxylation of 3S-hydroxyl-L-homotyrosine and L-ornithine dihydroxylation at C-4 and C-5 are performed by the cytochrome P450 monooxygenases gloP/GLP450-1 and gloO/GLP450-2, respectively (Probable).
  Evidence for the pathway: experimental (PMID:23688303)
Member: 2-oxoglutarate-dependent dioxygenase gloC, gene gloC, UniProt S3D9F9, EC 1.14.-.-
  Cofactors: Fe(2+)
  Function: 2-oxoglutarate-dependent dioxygenase; part of the gene cluster that mediates the biosynthesis of pneumocandins, lipohexapeptides of the echinocandin family that prevent fungal cell wall formation by non-competitive inhibition of beta-1,3-glucan synthase (PubMed:23688303, PubMed:25270390, PubMed:25527531). Within the pathway, gloC/GLOXY4 contributes to biosynthesize and create the unusual sequence of hydroxylated amino acids of the mature pneumocandin peptide. It generates 3S-hydroxyl-4S-methyl-L-proline from L-leucine to yield pneumocandin A0 (PubMed:25270390, PubMed:25527531). The pneumocandin sbiosynthesis begins with the formation of the 10,12-dimethylmyristoyl side chain by the reducing polyketide synthase gloL/GLPKS4. The thioesterase gloN/GLHYD exclusively interacts with gloL/GLPKS4 to maintain turnover of the polyketide side chain. The 10R,12S-dimethylmyristic acid is then transferred to the first thiolation domain of the nonribosomal peptide synthetase gloA/GLNRPS4 by the acyl-AMP ligase gloD/GLligase, followed by its acylation to L-ornithine to trigger elongation of the cyclic hexapeptide. L-ornithine, 4R-hydroxyl-L-proline (generated from L-proline by the dioxygenase gloF/GLOXY2), 3S-hydroxyl-L-homotyrosine (generated by gloG/GLHtyB, gloH/GLHtyA, gloI/GLHtyC, gloJ/GLHtyD and hydroxylated at C-3 by the dioxygenase gloM/GLOXY1), 3R-hydroxyl-L-glutamine (generated from L-glutamine probably by the dioxygenase gloE/GLOXY3) and 3S-hydroxyl-L-proline (generated from L-proline by the dioxygenase gloF/GLOXY2 to yield pneumocandin B0), or 3S-hydroxyl-4S-methyl-L-proline (generated from L-leucine by the dioxygenase gloC/GLOXY4 to yield pneumocandin A0) are sequentially added to the growing chain. Finally, the subsequent C-4 hydroxylation of 3S-hydroxyl-L-homotyrosine and L-ornithine dihydroxylation at C-4 and C-5 are performed by the cytochrome P450 monooxygenases gloP/GLP450-1 and gloO/GLP450-2, respectively (Probable).
  Evidence for the pathway: experimental (PMID:25527531, PMID:25879325)
Member: Acyl-CoA ligase gloD, gene gloD, UniProt S3DB78, EC 6.2.1.-
  Function: Acyl-CoA ligase; part of the gene cluster that mediates the biosynthesis of pneumocandins, lipohexapeptides of the echinocandin family that prevent fungal cell wall formation by non-competitive inhibition of beta-1,3-glucan synthase (PubMed:23688303, PubMed:25270390, PubMed:27494047). Within the pathway, gloD/GLligase catalyzes the transfer of the 10R,12S-dimethylmyristic acid side chain produced by the reducing polyketide synthase gloL/GLPKS4 to the first thiolation domain of the nonribosomal peptide synthetase gloA/GLNRPS4 (PubMed:27494047). The pneumocandins biosynthesis begins with the formation of the 10,12-dimethylmyristoyl side chain by the reducing polyketide synthase gloL/GLPKS4. The thioesterase gloN/GLHYD exclusively interacts with gloL/GLPKS4 to maintain turnover of the polyketide side chain. The 10R,12S-dimethylmyristic acid is then transferred to the first thiolation domain of the nonribosomal peptide synthetase gloA/GLNRPS4 by the acyl-AMP ligase gloD/GLligase, followed by its acylation to L-ornithine to trigger elongation of the cyclic hexapeptide. L-ornithine, 4R-hydroxyl-L-proline (generated from L-proline by the dioxygenase gloF/GLOXY2), 3S-hydroxyl-L-homotyrosine (generated by gloG/GLHtyB, gloH/GLHtyA, gloI/GLHtyC, gloJ/GLHtyD and hydroxylated at C-3 by the dioxygenase gloM/GLOXY1), 3R-hydroxyl-L-glutamine (generated from L-glutamine probably by the dioxygenase gloE/GLOXY3) and 3S-hydroxyl-L-proline (generated from L-proline by the dioxygenase gloF/GLOXY2 to yield pneumocandin B0), or 3S-hydroxyl-4S-methyl-L-proline (generated from L-leucine by the dioxygenase gloC/GLOXY4 to yield pneumocandin A0) are sequentially added to the growing chain. Finally, the subsequent C-4 hydroxylation of 3S-hydroxyl-L-homotyrosine and L-ornithine dihydroxylation at C-4 and C-5 are performed by the cytochrome P450 monooxygenases gloP/GLP450-1 and gloO/GLP450-2, respectively (Probable).
  Evidence for the pathway: experimental (PMID:27494047)
Member: 2-oxoglutarate-dependent dioxygenase gloE, gene gloE, UniProt S3E7Q2, EC 1.14.-.-
  Cofactors: Fe(2+)
  Function: 2-oxoglutarate-dependent dioxygenase; part of the gene cluster that mediates the biosynthesis of pneumocandins, lipohexapeptides of the echinocandin family that prevent fungal cell wall formation by non-competitive inhibition of beta-1,3-glucan synthase (PubMed:23688303, PubMed:25879325). Within the pathway, gloE/GLOXY3 contributes to biosynthesize and create the unusual sequence of hydroxylated amino acids of the mature pneumocandin peptide. It probably generates 3R-hydroxyl-L-glutamine from L-glutamine (PubMed:25879325). The pneumocandins biosynthesis begins with the formation of the 10,12-dimethylmyristoyl side chain by the reducing polyketide synthase gloL/GLPKS4. The thioesterase gloN/GLHYD exclusively interacts with gloL/GLPKS4 to maintain turnover of the polyketide side chain. The 10R,12S-dimethylmyristic acid is then transferred to the first thiolation domain of the nonribosomal peptide synthetase gloA/GLNRPS4 by the acyl-AMP ligase gloD/GLligase, followed by its acylation to L-ornithine to trigger elongation of the cyclic hexapeptide. L-ornithine, 4R-hydroxyl-L-proline (generated from L-proline by the dioxygenase gloF/GLOXY2), 3S-hydroxyl-L-homotyrosine (generated by gloG/GLHtyB, gloH/GLHtyA, gloI/GLHtyC, gloJ/GLHtyD and hydroxylated at C-3 by the dioxygenase gloM/GLOXY1), 3R-hydroxyl-L-glutamine (generated from L-glutamine probably by the dioxygenase gloE/GLOXY3) and 3S-hydroxyl-L-proline (generated from L-proline by the dioxygenase gloF/GLOXY2 to yield pneumocandin B0), or 3S-hydroxyl-4S-methyl-L-proline (generated from L-leucine by the dioxygenase gloC/GLOXY4 to yield pneumocandin A0) are sequentially added to the growing chain. Finally, the subsequent C-4 hydroxylation of 3S-hydroxyl-L-homotyrosine and L-ornithine dihydroxylation at C-4 and C-5 are performed by the cytochrome P450 monooxygenases gloP/GLP450-1 and gloO/GLP450-2, respectively (Probable).
  Evidence for the pathway: curator inference (PMID:25879325)
Member: 2-oxoglutarate-dependent dioxygenase gloF, gene gloF, UniProt S3D784, EC 1.14.-.-
  Cofactors: Fe(2+)
  Function: 2-oxoglutarate-dependent dioxygenase; part of the gene cluster that mediates the biosynthesis of pneumocandins, lipohexapeptides of the echinocandin family that prevent fungal cell wall formation by non-competitive inhibition of beta-1,3-glucan synthase (PubMed:23688303, PubMed:25270390, PubMed:25879325). Within the pathway, gloF/GLOXY2 contributes to biosynthesize and create the unusual sequence of hydroxylated amino acids of the mature pneumocandin peptide. It generates 3S-hydroxyl-L-proline from L-proline to yield pneumocandin B0 (PubMed:25270390, PubMed:25879325). The pneumocandins biosynthesis begins with the formation of the 10,12-dimethylmyristoyl side chain by the reducing polyketide synthase gloL/GLPKS4. The thioesterase gloN/GLHYD exclusively interacts with gloL/GLPKS4 to maintain turnover of the polyketide side chain. The 10R,12S-dimethylmyristic acid is then transferred to the first thiolation domain of the nonribosomal peptide synthetase gloA/GLNRPS4 by the acyl-AMP ligase gloD/GLligase, followed by its acylation to L-ornithine to trigger elongation of the cyclic hexapeptide. L-ornithine, 4R-hydroxyl-L-proline (generated from L-proline by the dioxygenase gloF/GLOXY2), 3S-hydroxyl-L-homotyrosine (generated by gloG/GLHtyB, gloH/GLHtyA, gloI/GLHtyC, gloJ/GLHtyD and hydroxylated at C-3 by the dioxygenase gloM/GLOXY1), 3R-hydroxyl-L-glutamine (generated from L-glutamine probably by the dioxygenase gloE/GLOXY3) and 3S-hydroxyl-L-proline (generated from L-proline by the dioxygenase gloF/GLOXY2 to yield pneumocandin B0), or 3S-hydroxyl-4S-methyl-L-proline (generated from L-leucine by the dioxygenase gloC/GLOXY4 to yield pneumocandin A0) are sequentially added to the growing chain. Finally, the subsequent C-4 hydroxylation of 3S-hydroxyl-L-homotyrosine and L-ornithine dihydroxylation at C-4 and C-5 are performed by the cytochrome P450 monooxygenases gloP/GLP450-1 and gloO/GLP450-2, respectively (Probable).
  Evidence for the pathway: experimental (PMID:25270390, PMID:25879325)
Member: Transaminase gloG, gene gloG, UniProt S3DQP8, EC 2.6.1.-
  Cofactors: pyridoxal 5'-phosphate
  Function: Transaminase; part of the gene cluster that mediates the biosynthesis of pneumocandins, lipohexapeptides of the echinocandin family that prevent fungal cell wall formation by non-competitive inhibition of beta-1,3-glucan synthase (PubMed:23688303, PubMed:25270390). Within the pathway, gloG/GLHtyB contributes to biosynthesize and create the unusual sequence of hydroxylated amino acids of the mature pneumocandin peptide. It is part of the sub-pathway that leads to the biosynthesis of 3S-hydroxyl-L-homotyrosine: L-homotyrosine 4-hydroxyphenyl-pyruvate first undergoes an aldol-type condensation by gloH/GLHtyA with the C-2 of acetyl-CoA followed by the release of CoA to form 2-(4-hydroxybenzyl)-malate. This is followed by isomerization of 2-(4-hydroxy-benzyl)-malate to 3-(4-hydroxybenzyl)-malate by gloJ/GLHtyD. Thereafter, 3-(4-hydroxybenzyl)-malate undergoes decarboxylation and oxidation to form 2-oxo-4-(4-hydroxybenzyl)butanoic acid, coupled to reduction of NAD(+) to NADH by gloI/GLHtyC. The product then undergoes transamination catalyzed by gloG/GLHtyB to form L-homotyrosine which is further hydroxylated at C-3 by the dioxygenase gloM/GLOXY1 (By similarity). The pneumocandins biosynthesis begins with the formation of the 10,12-dimethylmyristoyl side chain by the reducing polyketide synthase gloL/GLPKS4. The thioesterase gloN/GLHYD exclusively interacts with gloL/GLPKS4 to maintain turnover of the polyketide side chain. The 10R,12S-dimethylmyristic acid is then transferred to the first thiolation domain of the nonribosomal peptide synthetase gloA/GLNRPS4 by the acyl-AMP ligase gloD/GLligase, followed by its acylation to L-ornithine to trigger elongation of the cyclic hexapeptide. L-ornithine, 4R-hydroxyl-L-proline (generated from L-proline by the dioxygenase gloF/GLOXY2), 3S-hydroxyl-L-homotyrosine (generated by gloG/GLHtyB, gloH/GLHtyA, gloI/GLHtyC, gloJ/GLHtyD and hydroxylated at C-3 by the dioxygenase gloM/GLOXY1), 3R-hydroxyl-L-glutamine (generated from L-glutamine probably by the dioxygenase gloE/GLOXY3) and 3S-hydroxyl-L-proline (generated from L-proline by the dioxygenase gloF/GLOXY2 to yield pneumocandin B0), or 3S-hydroxyl-4S-methyl-L-proline (generated from L-leucine by the dioxygenase gloC/GLOXY4 to yield pneumocandin A0) are sequentially added to the growing chain. Finally, the subsequent C-4 hydroxylation of 3S-hydroxyl-L-homotyrosine and L-ornithine dihydroxylation at C-4 and C-5 are performed by the cytochrome P450 monooxygenases gloP/GLP450-1 and gloO/GLP450-2, respectively (Probable).
  Evidence for the pathway: curator inference (PMID:23688303)
Member: Isopropyl malate synthase gloH, gene gloH, UniProt S3D9F8, EC 2.3.3.13
  3-methyl-2-oxobutanoate + acetyl-CoA + H2O = (2S)-2-isopropylmalate + CoA + H(+) [RHEA:21524]
  Evidence for the pathway: curator inference (PMID:23688303)
Member: 3-isopropylmalate dehydrogenase gloI, gene gloI, UniProt S3DB74, EC 1.1.1.85
  (2R,3S)-3-isopropylmalate + NAD(+) = 4-methyl-2-oxopentanoate + CO2 + NADH [RHEA:32271]
  Cofactors: Mg(2+), Mn(2+)
  Evidence for the pathway: experimental (PMID:39233151)
Member: Aconitase gloJ, gene gloJ, UniProt S3E7P8, EC 4.2.1.-
  Cofactors: [4Fe-4S] cluster
  Function: Aconitase; part of the gene cluster that mediates the biosynthesis of pneumocandins, lipohexapeptides of the echinocandin family that prevent fungal cell wall formation by non-competitive inhibition of beta-1,3-glucan synthase (PubMed:23688303, PubMed:25270390). Within the pathway, gloJ/GLHtyD contributes to biosynthesize and create the unusual sequence of hydroxylated amino acids of the mature pneumocandin peptide. It is part of the sub-pathway that leads to the biosynthesis of 3S-hydroxyl-L-homotyrosine: L-homotyrosine 4-hydroxyphenyl-pyruvate first undergoes an aldol-type condensation by gloH/GLHtyA with the C-2 of acetyl-CoA followed by the release of CoA to form 2-(4-hydroxybenzyl)-malate. This is followed by isomerization of 2-(4-hydroxy-benzyl)-malate to 3-(4-hydroxybenzyl)-malate by gloJ/GLHtyD. Thereafter, 3-(4-hydroxybenzyl)-malate undergoes decarboxylation and oxidation to form 2-oxo-4-(4-hydroxybenzyl)butanoic acid, coupled to reduction of NAD(+) to NADH by gloI/GLHtyC. The product then undergoes transamination catalyzed by gloG/GLHtyB to form L-homotyrosine which is further hydroxylated at C-3 by the dioxygenase gloM/GLOXY1 (By similarity). The pneumocandins biosynthesis begins with the formation of the 10,12-dimethylmyristoyl side chain by the reducing polyketide synthase gloL/GLPKS4. The thioesterase gloN/GLHYD exclusively interacts with gloL/GLPKS4 to maintain turnover of the polyketide side chain. The 10R,12S-dimethylmyristic acid is then transferred to the first thiolation domain of the nonribosomal peptide synthetase gloA/GLNRPS4 by the acyl-AMP ligase gloD/GLligase, followed by its acylation to L-ornithine to trigger elongation of the cyclic hexapeptide. L-ornithine, 4R-hydroxyl-L-proline (generated from L-proline by the dioxygenase gloF/GLOXY2), 3S-hydroxyl-L-homotyrosine (generated by gloG/GLHtyB, gloH/GLHtyA, gloI/GLHtyC, gloJ/GLHtyD and hydroxylated at C-3 by the dioxygenase gloM/GLOXY1), 3R-hydroxyl-L-glutamine (generated from L-glutamine probably by the dioxygenase gloE/GLOXY3) and 3S-hydroxyl-L-proline (generated from L-proline by the dioxygenase gloF/GLOXY2 to yield pneumocandin B0), or 3S-hydroxyl-4S-methyl-L-proline (generated from L-leucine by the dioxygenase gloC/GLOXY4 to yield pneumocandin A0) are sequentially added to the growing chain. Finally, the subsequent C-4 hydroxylation of 3S-hydroxyl-L-homotyrosine and L-ornithine dihydroxylation at C-4 and C-5 are performed by the cytochrome P450 monooxygenases gloP/GLP450-1 and gloO/GLP450-2, respectively (Probable).
  Evidence for the pathway: curator inference (PMID:23688303)
Member: Highly reducing polyketide synthase gloL, gene gloL, UniProt S3D9F1, EC 2.3.1.-
  Function: Highly reducing polyketide synthase; part of the gene cluster that mediates the biosynthesis of pneumocandins, lipohexapeptides of the echinocandin family that prevent fungal cell wall formation by non-competitive inhibition of beta-1,3-glucan synthase (PubMed:23688303, PubMed:25270390, PubMed:25879325, PubMed:27494047). Within the pathway, gloL/GLPKS4 catalyzes the first step and produces the side chain 10,12-dimethylmyristoyl in association with the thioesterase gloN/GLHYD (PubMed:27494047). The pneumocandins biosynthesis begins with the formation of the 10,12-dimethylmyristoyl side chain by the reducing polyketide synthase gloL/GLPKS4. The thioesterase gloN/GLHYD exclusively interacts with gloL/GLPKS4 to maintain turnover of the polyketide side chain. The 10R,12S-dimethylmyristic acid is then transferred to the first thiolation domain of the nonribosomal peptide synthetase gloA/GLNRPS4 by the acyl-AMP ligase gloD/GLligase, followed by its acylation to L-ornithine to trigger elongation of the cyclic hexapeptide. L-ornithine, 4R-hydroxyl-L-proline (generated from L-proline by the dioxygenase gloF/GLOXY2), 3S-hydroxyl-L-homotyrosine (generated by gloG/GLHtyB, gloH/GLHtyA, gloI/GLHtyC, gloJ/GLHtyD and hydroxylated at C-3 by the dioxygenase gloM/GLOXY1), 3R-hydroxyl-L-glutamine (generated from L-glutamine probably by the dioxygenase gloE/GLOXY3) and 3S-hydroxyl-L-proline (generated from L-proline by the dioxygenase gloF/GLOXY2 to yield pneumocandin B0), or 3S-hydroxyl-4S-methyl-L-proline (generated from L-leucine by the dioxygenase gloC/GLOXY4 to yield pneumocandin A0) are sequentially added to the growing chain. Finally, the subsequent C-4 hydroxylation of 3S-hydroxyl-L-homotyrosine and L-ornithine dihydroxylation at C-4 and C-5 are performed by the cytochrome P450 monooxygenases gloP/GLP450-1 and gloO/GLP450-2, respectively (Probable).
  Evidence for the pathway: experimental (PMID:23688303, PMID:27494047)
Member: 2-oxoglutarate-dependent dioxygenase gloM, gene gloM, UniProt S3DB70, EC 1.14.-.-
  Cofactors: Fe(2+)
  Function: 2-oxoglutarate-dependent dioxygenase; part of the gene cluster that mediates the biosynthesis of pneumocandins, lipohexapeptides of the echinocandin family that prevent fungal cell wall formation by non-competitive inhibition of beta-1,3-glucan synthase (PubMed:23688303, PubMed:25270390, PubMed:25879325). Within the pathway, gloM/GLOXY1 contributes to biosynthesize and create the unusual sequence of hydroxylated amino acids of the mature pneumocandin peptide. It converts L-homotyrosine produced by the L-homotyrosine sub-pathway (involving GLHtyA to D) into 3S-hydroxyl-L-homotyrosine via C-3 hydroxylation (PubMed:25879325). The pneumocandins biosynthesis begins with the formation of the 10,12-dimethylmyristoyl side chain by the reducing polyketide synthase gloL/GLPKS4. The thioesterase gloN/GLHYD exclusively interacts with gloL/GLPKS4 to maintain turnover of the polyketide side chain. The 10R,12S-dimethylmyristic acid is then transferred to the first thiolation domain of the nonribosomal peptide synthetase gloA/GLNRPS4 by the acyl-AMP ligase gloD/GLligase, followed by its acylation to L-ornithine to trigger elongation of the cyclic hexapeptide. L-ornithine, 4R-hydroxyl-L-proline (generated from L-proline by the dioxygenase gloF/GLOXY2), 3S-hydroxyl-L-homotyrosine (generated by gloG/GLHtyB, gloH/GLHtyA, gloI/GLHtyC, gloJ/GLHtyD and hydroxylated at C-3 by the dioxygenase gloM/GLOXY1), 3R-hydroxyl-L-glutamine (generated from L-glutamine probably by the dioxygenase gloE/GLOXY3) and 3S-hydroxyl-L-proline (generated from L-proline by the dioxygenase gloF/GLOXY2 to yield pneumocandin B0), or 3S-hydroxyl-4S-methyl-L-proline (generated from L-leucine by the dioxygenase gloC/GLOXY4 to yield pneumocandin A0) are sequentially added to the growing chain. Finally, the subsequent C-4 hydroxylation of 3S-hydroxyl-L-homotyrosine and L-ornithine dihydroxylation at C-4 and C-5 are performed by the cytochrome P450 monooxygenases gloP/GLP450-1 and gloO/GLP450-2, respectively (Probable).
  Evidence for the pathway: experimental (PMID:25879325)
Member: Thioesterase gloN, gene gloN, UniProt S3E7P4, EC 3.1.-.-
  Function: Thioesterase; part of the gene cluster that mediates the biosynthesis of pneumocandins, lipohexapeptides of the echinocandin family that prevent fungal cell wall formation by non-competitive inhibition of beta-1,3-glucan synthase (PubMed:23688303, PubMed:25270390, PubMed:25879325, PubMed:27494047). Within the pathway, gloN/GLHYD contributes to the first step and produces the side chain 10,12-dimethylmyristoyl in association with the highly reducing polyketide synthase gloL/GLPKS4 (PubMed:27494047). The pneumocandins biosynthesis begins with the formation of the 10,12-dimethylmyristoyl side chain by the reducing polyketide synthase gloL/GLPKS4. The thioesterase gloN/GLHYD exclusively interacts with gloL/GLPKS4 to maintain turnover of the polyketide side chain. The 10R,12S-dimethylmyristic acid is then transferred to the first thiolation domain of the nonribosomal peptide synthetase gloA/GLNRPS4 by the acyl-AMP ligase gloD/GLligase, followed by its acylation to L-ornithine to trigger elongation of the cyclic hexapeptide. L-ornithine, 4R-hydroxyl-L-proline (generated from L-proline by the dioxygenase gloF/GLOXY2), 3S-hydroxyl-L-homotyrosine (generated by gloG/GLHtyB, gloH/GLHtyA, gloI/GLHtyC, gloJ/GLHtyD and hydroxylated at C-3 by the dioxygenase gloM/GLOXY1), 3R-hydroxyl-L-glutamine (generated from L-glutamine probably by the dioxygenase gloE/GLOXY3) and 3S-hydroxyl-L-proline (generated from L-proline by the dioxygenase gloF/GLOXY2 to yield pneumocandin B0), or 3S-hydroxyl-4S-methyl-L-proline (generated from L-leucine by the dioxygenase gloC/GLOXY4 to yield pneumocandin A0) are sequentially added to the growing chain. Finally, the subsequent C-4 hydroxylation of 3S-hydroxyl-L-homotyrosine and L-ornithine dihydroxylation at C-4 and C-5 are performed by the cytochrome P450 monooxygenases gloP/GLP450-1 and gloO/GLP450-2, respectively (Probable).
  Evidence for the pathway: experimental (PMID:27494047)
Member: Cytochrome P450 monooxygenase gloO, gene gloO, UniProt S3D775, EC 1.-.-.-
  Cofactors: heme
  Function: Cytochrome P450 monooxygenase; part of the gene cluster that mediates the biosynthesis of pneumocandins, lipohexapeptides of the echinocandin family that prevent fungal cell wall formation by non-competitive inhibition of beta-1,3-glucan synthase (PubMed:23688303, PubMed:25270390, PubMed:25879325). Within the pathway, gloO/GLP450-2 catalyzes the L-ornithine dihydroxylation at C-4 and C-5 at the end of the pathway (PubMed:25879325). The pneumocandins biosynthesis begins with the formation of the 10,12-dimethylmyristoyl side chain by the reducing polyketide synthase gloL/GLPKS4. The thioesterase gloN/GLHYD exclusively interacts with gloL/GLPKS4 to maintain turnover of the polyketide side chain. The 10R,12S-dimethylmyristic acid is then transferred to the first thiolation domain of the nonribosomal peptide synthetase gloA/GLNRPS4 by the acyl-AMP ligase gloD/GLligase, followed by its acylation to L-ornithine to trigger elongation of the cyclic hexapeptide. L-ornithine, 4R-hydroxyl-L-proline (generated from L-proline by the dioxygenase gloF/GLOXY2), 3S-hydroxyl-L-homotyrosine (generated by gloG/GLHtyB, gloH/GLHtyA, gloI/GLHtyC, gloJ/GLHtyD and hydroxylated at C-3 by the dioxygenase gloM/GLOXY1), 3R-hydroxyl-L-glutamine (generated from L-glutamine probably by the dioxygenase gloE/GLOXY3) and 3S-hydroxyl-L-proline (generated from L-proline by the dioxygenase gloF/GLOXY2 to yield pneumocandin B0), or 3S-hydroxyl-4S-methyl-L-proline (generated from L-leucine by the dioxygenase gloC/GLOXY4 to yield pneumocandin A0) are sequentially added to the growing chain. Finally, the subsequent C-4 hydroxylation of 3S-hydroxyl-L-homotyrosine and L-ornithine dihydroxylation at C-4 and C-5 are performed by the cytochrome P450 monooxygenases gloP/GLP450-1 and gloO/GLP450-2, respectively (Probable).
  Evidence for the pathway: experimental (PMID:25879325)
Member: Cytochrome P450 monooxygenase gloP, gene gloP, UniProt S3DQN8, EC 1.-.-.-
  Cofactors: heme
  Location: Membrane; Single-pass membrane protein
  Function: Cytochrome P450 monooxygenase; part of the gene cluster that mediates the biosynthesis of pneumocandins, lipohexapeptides of the echinocandin family that prevent fungal cell wall formation by non-competitive inhibition of beta-1,3-glucan synthase (PubMed:23688303, PubMed:25270390, PubMed:25879325). Within the pathway, gloP/GLP450-1 catalyzes the C-4 hydroxylation of 3S-hydroxyl-L-homotyrosine (PubMed:25879325). The pneumocandins biosynthesis begins with the formation of the 10,12-dimethylmyristoyl side chain by the reducing polyketide synthase gloL/GLPKS4. The thioesterase gloN/GLHYD exclusively interacts with gloL/GLPKS4 to maintain turnover of the polyketide side chain. The 10R,12S-dimethylmyristic acid is then transferred to the first thiolation domain of the nonribosomal peptide synthetase gloA/GLNRPS4 by the acyl-AMP ligase gloD/GLligase, followed by its acylation to L-ornithine to trigger elongation of the cyclic hexapeptide. L-ornithine, 4R-hydroxyl-L-proline (generated from L-proline by the dioxygenase gloF/GLOXY2), 3S-hydroxyl-L-homotyrosine (generated by gloG/GLHtyB, gloH/GLHtyA, gloI/GLHtyC, gloJ/GLHtyD and hydroxylated at C-3 by the dioxygenase gloM/GLOXY1), 3R-hydroxyl-L-glutamine (generated from L-glutamine probably by the dioxygenase gloE/GLOXY3) and 3S-hydroxyl-L-proline (generated from L-proline by the dioxygenase gloF/GLOXY2 to yield pneumocandin B0), or 3S-hydroxyl-4S-methyl-L-proline (generated from L-leucine by the dioxygenase gloC/GLOXY4 to yield pneumocandin A0) are sequentially added to the growing chain. Finally, the subsequent C-4 hydroxylation of 3S-hydroxyl-L-homotyrosine and L-ornithine dihydroxylation at C-4 and C-5 are performed by the cytochrome P450 monooxygenases gloP/GLP450-1 and gloO/GLP450-2, respectively (Probable).
  Evidence for the pathway: experimental (PMID:25879325)
